MNXR153917: 3-dehydro-deoxycholic acid ABC bile acid transporter

Reaction: 3-dehydro-Deoxycholate (MNXM1091752) [side 1] + H(+) (MNXM1) [side 2] + ADP (MNXM40333) [side 2] + phosphate (MNXM9) [side 2] = 3-dehydro-Deoxycholate (MNXM1091752) [side 2] + ATP (MNXM3) [side 2] + H2O (WATER) [side 2]
Mass and charge balanced. Transport between compartments.
Compounds:
- 3-dehydro-Deoxycholate (MNXM1091752; biggM:3dhdchol)
- H(+) (MNXM1; mnx:PROTON), H, charge 1, SMILES [H+]
- ADP (MNXM40333; chebi:456216), C10H12N5O10P2, charge -3, SMILES NC1=NC=NC2=C1N=CN2[C@@H]1O[C@H](COP(=O)([O-])OP(=O)([O-])[O-])[C@@H](O)[C@H]1O
- phosphate (MNXM9; chebi:43474), HO4P, charge -2, SMILES [H]OP(=O)([O-])[O-]
- ATP (MNXM3; chebi:30616), C10H12N5O13P3, charge -4, SMILES NC1=NC=NC2=C1N=CN2[C@@H]1O[C@H](COP(=O)([O-])OP(=O)([O-])OP(=O)([O-])[O-])[C@@H](O)[C@H]1O
- H2O (WATER; mnx:WATER), H2O, charge 0, SMILES [H]O[H]

The same reaction in each source database:
- BiGG 3DHDCAabc (3-dehydro-deoxycholic acid ABC bile acid transporter): ADP C10H12N5O10P2 [cytosol] + H+ [cytosol] + Phosphate [cytosol] + 3-dehydro-Deoxycholate [extracellular] = ATP C10H12N5O13P3 [cytosol] + H2O H2O [cytosol] + 3-dehydro-Deoxycholate [cytosol]
